RHEA:71327: L-threonine(out) + chloride(out) + 2 Na(+)(out) = L-threonine(in) + chloride(in) + 2 Na(+)(in)

Left side:
- L-threonine [L-threonine zwitterion] (outside): CHEBI:57926; formula C4H9NO3, charge 0; SMILES C[C@@H](O)[C@H]([NH3+])C(=O)[O-]
- chloride (outside): CHEBI:17996; formula Cl, charge -1; SMILES [Cl-]
- 2 x Na(+) [sodium(1+)] (outside): CHEBI:29101; formula Na, charge 1; SMILES [Na+]
Right side:
- L-threonine [L-threonine zwitterion] (inside): CHEBI:57926; formula C4H9NO3, charge 0; SMILES C[C@@H](O)[C@H]([NH3+])C(=O)[O-]
- chloride (inside): CHEBI:17996; formula Cl, charge -1; SMILES [Cl-]
- 2 x Na(+) [sodium(1+)] (inside): CHEBI:29101; formula Na, charge 1; SMILES [Na+]
Reaction SMILES (left to right): C[C@@H](O)[C@H]([NH3+])C(=O)[O-].[Cl-].[Na+].[Na+]>>C[C@@H](O)[C@H]([NH3+])C(=O)[O-].[Cl-].[Na+].[Na+]
Status: approved, transport across a membrane, chemically balanced.

Enzymes curated in Swiss-Prot (2 proteins, 2 organisms):
- Homo sapiens (Human): SLC6A14, Sodium- and chloride-dependent neutral and basic amino acid transporter B(0+) (Q9UN76; experimental; PMID:10446133)
- Mus musculus (Mouse): Slc6a14, Sodium- and chloride-dependent neutral and basic amino acid transporter B(0+) (Q9JMA9; by similarity)

Literature: PMID:10446133, PMID:11846403
